Lipopolysaccharide biosynthesis

ModelSEED model template for human. Each reaction is followed by the functional roles that bring it into a model.

H2O + Phosphoenolpyruvate + D-Arabinose5-phosphate => Phosphate + 3-Deoxy-D-manno-octulosonate8-phosphate (rxn02331; conditional)
  requires: 2-Keto-3-deoxy-D-manno-octulosonate-8-phosphate synthase (EC 2.5.1.55)
H2O + 3-Deoxy-D-manno-octulosonate8-phosphate => Phosphate + KDO (rxn02404; conditional)
  requires: 3-deoxy-D-manno-octulosonate 8-phosphate phosphatase (EC 3.1.3.45)
CTP + KDO => PPi + CMP-KDO (rxn02405; conditional)
  requires: 3-deoxy-manno-octulosonate cytidylyltransferase (EC 2.7.7.38)
CMP-KDO + Lipid IV(A) <=> CMP + H+ + KDO-lipid IV(A) (rxn03182; conditional)
  requires: Lipid IVA 3-deoxy-D-manno-octulosonic acid transferase (EC 2.4.99.12) [often with (EC 2.4.99.13) also]
CMP-KDO + KDO-lipid IV(A) <=> CMP + H+ + kdo2-lipid iva (rxn03439; conditional)
  requires: Lipid IVA 3-deoxy-D-manno-octulosonic acid transferase (EC 2.4.99.12) [often with (EC 2.4.99.13) also]
H2O + UDP-2,3-bis(3-hydroxytetradecanoyl)glucosamine => 2 H+ + UMP + Lipid X (rxn03130; conditional)
  requires: UDP-2,3-diacylglucosamine diphosphatase (EC 3.6.1.54)
UDP-2,3-bis(3-hydroxytetradecanoyl)glucosamine + Lipid X <=> UDP + H+ + Lipid A disaccharide (rxn03159; conditional)
  requires: Lipid-A-disaccharide synthase (EC 2.4.1.182)
ATP + Lipid A disaccharide <=> ADP + H+ + Lipid IV(A) (rxn03181; conditional)
  requires: Tetraacyldisaccharide 4'-kinase (EC 2.7.1.130)
Sedoheptulose7-phosphate <=> D-Glycero-D-manno-heptose7-phosphate (rxn03917; conditional)
Sedoheptulose7-phosphate <=> D-Glycero-D-manno-heptose7-phosphate (rxn03917; gapfilling)
Sedoheptulose7-phosphate <=> D-Glycero-D-manno-heptose7-phosphate (rxn03917; gapfilling)
ATP + D-Glycero-D-manno-heptose7-phosphate <=> ADP + H+ + D-Glycero-D-manno-heptose1-7-bisphosphate (rxn03918; conditional)
H2O + D-Glycero-D-manno-heptose1-7-bisphosphate => Phosphate + D-Glycero-D-manno-heptose1-phosphate (rxn03919; conditional)
  requires: D-glycero-D-manno-heptose 1,7-bisphosphate phosphatase (EC 3.1.1.-)
ATP + H+ + D-Glycero-D-manno-heptose1-phosphate <=> PPi + ADP-D-glycero-D-manno-heptose (rxn03916; conditional)
ADP-D-glycero-D-manno-heptose <=> ADP-L-glycero-D-manno-heptose (rxn03511; conditional)
  requires: ADP-L-glycero-D-manno-heptose-6-epimerase (EC 5.1.3.20)
UDP-3-O-(beta-hydroxymyristoyl)-D-glucosamine + HMA => UDP-2,3-bis(3-hydroxytetradecanoyl)glucosamine + ACP (rxn06723; conditional)
  requires: UDP-3-O-[3-hydroxymyristoyl] glucosamine N-acyltransferase (EC 2.3.1.191)
UDP-N-acetylglucosamine + H+ + HMA => UDP-3-O-(beta-hydroxymyristoyl)-N-acetylglucosamine + ACP (rxn06729; conditional)
  requires: Acyl-[acyl-carrier-protein]--UDP-N-acetylglucosamine O-acyltransferase (EC 2.3.1.129)
H2O + UDP-3-O-(beta-hydroxymyristoyl)-N-acetylglucosamine <=> Acetate + UDP-3-O-(beta-hydroxymyristoyl)-D-glucosamine (rxn03146; conditional)
  requires: UDP-3-O-[3-hydroxymyristoyl] N-acetylglucosamine deacetylase (EC 3.5.1.108)
Lauroyl-KDO2-lipid IV(A) + Myristoyl-ACP => kdo2-lipid a + ACP (rxn06848; conditional)
  requires: Lipid A biosynthesis (KDO) 2-(lauroyl)-lipid IVA acyltransferase (EC 2.3.1.-)
kdo2-lipid iva + Dodecanoyl-ACP => Lauroyl-KDO2-lipid IV(A) + ACP (rxn06865; conditional)
  requires: Lipid A biosynthesis lauroyl acyltransferase (EC 2.3.1.-)
Sedoheptulose7-phosphate <=> D-glycero-alpha-D-manno-Heptose 7-phosphate (rxn16611; gapfilling)
ATP + D-glycero-alpha-D-manno-Heptose 7-phosphate => ADP + H+ + D-glycero-alpha-D-manno-Heptose 1,7-bisphosphate (rxn16612; gapfilling)
H2O + D-glycero-alpha-D-manno-Heptose 1,7-bisphosphate <=> Phosphate + D-glycero-alpha-D-manno-Heptose 1-phosphate (rxn16613; gapfilling)
GTP + H+ + D-glycero-alpha-D-manno-Heptose 1-phosphate <=> PPi + GDP-D-glycero-alpha-D-manno-heptose (rxn16614; gapfilling)
ATP + KDO-lipid IV(A) => ADP + H+ + 4-O-Phospho-alpha-Kdo-(2->6)-lipid IVA (rxn16609; gapfilling)